PCTP: pathway-derived functional interactions
Reactome functional interaction network. Organism: Homo sapiens.

- PCTP acts on [activation] ACOT1, ACOT11, ACOT12, ACOT13, ACOT7, ACOT7L.